ROR2: pathway-derived functional interactions
Reactome functional interaction network. Organism: Homo sapiens.

ROR2 acts on [activation, same complex, shared input] DVL2.
ROR2 acts on [activation] DVL1, DVL3, MAPK10, MAPK8, MAPK9, RAC1.
ROR2 is acted on by [activation] AP2A1, AP2A2, AP2B1, AP2M1, AP2S1, ARRB2, CLTC.
ROR2 is functionally linked, without direction, to [same complex, shared input] CTHRC1, FLNA, FZD2, FZD5, FZD6, VANGL2, WNT5A.
ROR2 is functionally linked, without direction, to [same complex] FZD7.
ROR2 is functionally linked, without direction, to [same reaction] PRKCZ.
ROR2 is functionally linked, without direction, to [shared input] FZD4, LRP5.